MNXR163504: 2-(cystein-S-yl)-2-(1H-indol-3-yl)-acetonitrile,[reduced NADPH---hemoprotein reductase]:oxygen oxidoreductase (camalexin-forming)

Reaction: camalexin (MNXM10868) + CO2 (MNXM13) + hydrogen cyanide (MNXM727657) + 2 [Oxidized NADPH---hemoprotein reductase] (MNXM729103) + 4 H2O (WATER) = 2-(L-cystein-S-yl)-2-(1H-indol-3-yl)-acetonitrile (MNXM11868) + 2 [Reduced NADPH---hemoprotein reductase] (MNXM728239) + 2 O2 (MNXM735438)
Not balanced or not checked.
Compounds:
- camalexin (MNXM10868; chebi:22990), C11H8N2S, charge 0, SMILES C1=CC2=C(C=C1)C(C1=NC=CS1)=CN2
- CO2 (MNXM13; chebi:16526), CO2, charge 0, SMILES O=C=O
- hydrogen cyanide (MNXM727657; chebi:18407), CHN, charge 0, SMILES [H]C#N
- [Oxidized NADPH---hemoprotein reductase] (MNXM729103; keggC:C03161)
- H2O (WATER; mnx:WATER), H2O, charge 0, SMILES [H]O[H]
- 2-(L-cystein-S-yl)-2-(1H-indol-3-yl)-acetonitrile (MNXM11868; chebi:79191), C13H13N3O2S, charge 0, SMILES N#CC(SC[C@H]([NH3+])C(=O)[O-])C1=CNC2=C1C=CC=C2
- [Reduced NADPH---hemoprotein reductase] (MNXM728239; keggC:C03024)
- O2 (MNXM735438; chebi:15379), O2, charge 0, SMILES O=O
EC numbers: 1.14.19.52 (camalexin synthase)

The same reaction in each source database:
- KEGG R11813 (2-(cystein-S-yl)-2-(1H-indol-3-yl)-acetonitrile,[reduced NADPH---hemoprotein reductase]:oxygen oxidoreductase (camalexin-forming)): 2-(L-Cystein-S-yl)-2-(1H-indol-3-yl)acetonitrile + 2 [Reduced NADPH---hemoprotein reductase] + 2 Oxygen <=> Camalexin + Hydrogen cyanide + CO2 + 2 [Oxidized NADPH---hemoprotein reductase] + 4 H2O
